SynGO synapse annotation of Chrnb4
GO-CAM causal activity model. Organism: Mus musculus.
Rationale: This paper investigates the motorneuron-Renshaw cell (MN-RC) synapse, a cholinergic synapse in the spinal cord. Fig.1+2: Sensitivity to DHβE of nicotinic EPSCs in Renshaw cells of various knockout mice are investigated. The most striking changes in DHβE-sensitivity were obtained for mice in which either the β2 or the β4 subunit had been deleted.. Experimental description: -Tissues are of mouse species: "The mice used were either wild type C57BL/6J mice (Janvier), or knockout lines for one of the following nAChR subunits: α7-/-[20], α2-/-[21][22], β2-/-[23], β4-/-[24] or for the membrane anchor of acetylcholinesterase (PRiMA-/- mice, [25])"

Annotated activities:
1. transmitter-gated monoatomic ion channel activity involved in regulation of postsynaptic membrane potential, enabled by Chrnb4 [PMID 23811311]
   occurs in: cholinergic synapse (part of spinal cord) [PMID 23811311]

Gene products: Chrnb4